MNXR199492: reaction in the MetaNetX namespace

Reaction: D-Tagatose 1-phosphate (MNXM11293) = 2 H(+) (MNXM1) + alpha-D-tagatopyranose 1-phosphate (MNXM731056)
Mass and charge balanced.
Compounds:
- D-Tagatose 1-phosphate (MNXM11293; chebi:170862), C6H13O9P, charge 0, SMILES O=C(COP(=O)(O)O)[C@@H](O)[C@@H](O)[C@H](O)CO
- H(+) (MNXM1; mnx:PROTON), H, charge 1, SMILES [H+]
- alpha-D-tagatopyranose 1-phosphate (MNXM731056; chebi:184379), C6H11O9P, charge -2, SMILES O=P([O-])([O-])OC[C@]1(O)OC[C@@H](O)[C@H](O)[C@@H]1O

The same reaction in each source database:
- MetaCyc RXN-22721: keto-D-tagatose 1-phosphate <=> alpha-D-tagatopyranose 1-phosphate
